3-methylhistidine
Mus musculus, Comparative Toxicogenomics Database, MeSH C028118

Effects on cell and tissue processes:
- [Glucose affects amino acid metabolic process] which results in decreased abundance of 3-methylhistidine, in Islets of Langerhans (PMID 40638403)
- [[Glucose co-treated with imeglimin] affects amino acid metabolic process] which results in increased abundance of 3-methylhistidine, in Islets of Langerhans (PMID 40638403)
- [Podophyllotoxin affects amino acid metabolic process] which results in increased abundance of 3-methylhistidine, in Heart (PMID 39706312)
